The Nisin (Nisin) Family (TC 1.C.20)

Transporter Classification Database family. Class 1: Channels/Pores; subclass 1.C: Pore-Forming Toxins (Proteins and Peptides). 11 transport systems.

1.C.20.1.1  Class I lantibiotic bacteriocin Nisin precursor (has a mersacidin-like Lipid II domain, and forms Lipid II-dependent pores) (Brötz et al., 1998).
Example: Nisin precursor of Lactococcus lactis [Gram-positive bacteria]
Substrates: molecule
Protein: spaN (P13068) - Lantibiotic nisin-A - Lactococcus lactis subsp. lactis (Streptococcus lactis) - Secreted
PMIDs: 3141403, 1905517, 2493449, 1482192, 7689965, 5131162, 1765078, 1575686, 8454055, 8418850
Pfam: PF02052

1.C.20.1.2  Class I lantibiotic bacteriocin Gallidermin precursor (has a mersacidin-like Lipid II domain, and forms Lipid II-dependent pores) (Sahl and Bierbaum, 1998).
Example: Gallidermin precursor of Staphylococcus gallinarum [Gram-positive bacteria]
Protein: gdmA (P21838) - Lantibiotic gallidermin - Staphylococcus gallinarum - Secreted
PMIDs: 2765032, 3181159, 1932575
Pfam: PF02052

1.C.20.1.3  Class I lantibiotic bacteriocin, Pep5 Gram-positive bacteria Pep5 lantibiotic of Staphylococcus epidermidis
Substrates: water, molecule, polyelectrolyte macromolecule
PMIDs: 2764678, 7556197, 2253617

1.C.20.1.4  Class I lantibiotic bacteriocin Mutacin BNY266 Gram-positive bacteria Mutacin of Streptococcus mutans
Substrates: water, molecule, polyelectrolyte macromolecule
Protein: P80666 - Lantibiotic mutacin B-Ny266 - Streptococcus mutans - Secreted
PMIDs: 9237644
Pfam: PF02052

1.C.20.1.5  Class I lantibiotic bacteriocin, Subtilin precursor Gram-positive bacteria Subtilin of Bacillus subtilis
Substrates: water, molecule, polyelectrolyte macromolecule
Protein: spaS (P10946) - Lantibiotic subtilin - Bacillus subtilis - Secreted
PMIDs: 2837490, 1735728, 1539969, 1400221, 8085823, 4154277, 2471644, 8471040, 1547888, 8434932
Pfam: PF02052

1.C.20.1.6  Class I lantibiotic bacteriocin, Epidermin precursor (has a mersacidin-like Lipid II domain, and forms Lipid II-dependent pores) (Sahl & Bierbaum, 2008).
Example: Epidermin of Staphylococcus epidermidis [Gram-positive bacteria]
Substrates: water, molecule, polyelectrolyte macromolecule
Protein: epiA (P08136) - Lantibiotic epidermin - Staphylococcus epidermidis - Secreted
Structures: 1G5Q
PMIDs: 2835685, 1740156, 11101502
Pfam: PF02052

1.C.20.1.7  Class I lantibiotic bacteriocin, Epilancin K7 precursor Gram-positive bacteria Epilancin K7 of Staphylococcus epidermidis
Substrates: water, molecule, polyelectrolyte macromolecule
PMIDs: 7607233

1.C.20.1.8  Mutacin 1140 precursor (homologous to several lantibiotics but does not form pores (Smith et al., 2008))BacteriaMutacin 1140 of Streptococcus mutans (O68586)
Protein: lanA (O68586) - Lantibiotic mutacin-1140 - Streptococcus mutans - Secreted
PMIDs: 9596742, 10473390, 11082191
Pfam: PF02052

1.C.20.2.1  Class I lantibiotic bacteriocin, Pep5, of 60 aas (Suzuki et al. 2024).
Protein: pepA (P19578) - Lantibiotic Pep5 - Staphylococcus epidermidis - Host membrane
Pfam: PF08130

1.C.20.2.2  Class I lantibiotic bacteriocin, Epilancin K7 precursor of 55 aas and 0 TMSs. It penetrates into the hydrophobic carbon region of the lipid bilayer upon the imposition of a delta psi and permeabilizes the bilayer (Driessen et al. 1995).
Protein: elkA (Q57312) - Lantibiotic epilancin - Staphylococcus epidermidis - Host membrane

1.C.20.2.3  Epilancin 10025 of 55 aas and 0 TMSs.
Protein: WWQ01948.1 - epilancin 10025 - Staphylococcus epidermidis